entpd2b (ZFIN:ZDB-GENE-061013-2)
GO-CAM causal activity model. Organism: Danio rerio.

Annotated activities:
- entpd2b acts causally upstream of or within response to copper ion [PMID 17499414]
- entpd2b acts causally upstream of or within response to ethanol [PMID 17698255]
- entpd2b acts causally upstream of or within cellular response to methanol [PMID 16806813]